Curated chemical-gene interactions, Comparative Toxicogenomics Database
Organism: Meriones unguiculatus

The compound results in increased expression of protein:
- ERBB2, ESR1, EZH2 (PMID 34606849)
- AR (PMID 30822521)
- PGR (PMID 31753310)

The compound results in decreased expression of protein:
- ESR2, PGR, PRLR (PMID 34606849)
- AR (PMID 37224931)

Effects on cell and tissue processes:
- the compound results in increased cell death, in Prostate (PMID 26537420)
- the compound results in decreased cell population proliferation, in Prostate (PMID 26443714)
- the compound results in increased cell population proliferation, in Prostate (PMID 26098999, 26537420)
- the compound results in increased cell population proliferation, in Prostate, Epithelium (PMID 30822521)
- the compound results in increased inflammatory response, in Prostate (PMID 34838672)
- the compound results in increased negative regulation of collagen fibril organization, in Prostate, Blood Vessels (PMID 37224931)
- the compound results in increased negative regulation of estradiol secretion, in Blood (PMID 31753310)
- the compound results in increased positive regulation of angiogenesis, in Prostate, Blood Vessels (PMID 37224931)

Compound: bisphenol A (MeSH C006780)
